Organism: Homo sapiens
Source: UniProt family, family

Members (27):
1. F11R, FCGRT, IGSF5, JAM2, JAM3, JAML, KIR2DL1, KIR2DL2, KIR2DL3, KIR2DL4, KIR2DL5A, KIR2DL5B, KIR2DS1, KIR2DS2, KIR2DS3, KIR2DS4, KIR2DS5, KIR3DL1, KIR3DL2, KIR3DL3, KIR3DS1, KIRREL1, KIRREL2, KIRREL3, NPHS1, VPREB1, VPREB3

Category: Immunoglobulin